Steroidogenic pathway of adrenal gland [modified from Figure
Measurement of 11-Oxo-androgens, A Novel Biomarker, in Females with Clinical Signs of Premature Adrenarche. Liana Gabriel, et al. J Clin Res Pediatr Endocrinol. 2026 Mar;18(1). PMC12989890, F1

Steroidogenic pathway of adrenal gland [modified from Figure.3 Rosenfeld et al. (19)]11-oxygenated androgens are enclosed in a box

Candidate Homo sapiens genes, from OCR of the figure and alias matching: CYP11A1, CYB5A, CYP17A1, CYP21A2, CYP11B1
